Pathway: L-lysine biosynthesis via DAP pathway
Organism: Haemophilus ducreyi (strain 35000HP / ATCC 700724)

Class: Amino-acid biosynthesis

Sub-pathway: (S)-tetrahydrodipicolinate from L-aspartate
Step 3 of 4: 4-hydroxy-tetrahydrodipicolinate synthase, gene dapA (HD_1107), UniProt Q7VM87, EC 4.3.3.7
  L-aspartate 4-semialdehyde + pyruvate = (2S,4S)-4-hydroxy-2,3,4,5-tetrahydrodipicolinate + H2O + H(+) [RHEA:34171]
  Location: Cytoplasm
  Evidence for the pathway: by sequence model
Step 4 of 4: 4-hydroxy-tetrahydrodipicolinate reductase, gene dapB (HD_1398), UniProt Q7VLM6, EC 1.17.1.8
  (S)-2,3,4,5-tetrahydrodipicolinate + NAD(+) + H2O = (2S,4S)-4-hydroxy-2,3,4,5-tetrahydrodipicolinate + NADH + H(+) [RHEA:35323]
  (S)-2,3,4,5-tetrahydrodipicolinate + NADP(+) + H2O = (2S,4S)-4-hydroxy-2,3,4,5-tetrahydrodipicolinate + NADPH + H(+) [RHEA:35331]
  Location: Cytoplasm
  Function: Catalyzes the conversion of 4-hydroxy-tetrahydrodipicolinate (HTPA) to tetrahydrodipicolinate.
  Evidence for the pathway: by sequence model

Sub-pathway: LL-2,6-diaminopimelate from (S)-tetrahydrodipicolinate (succinylase route)
Step 1 of 3: 2,3,4,5-tetrahydropyridine-2,6-dicarboxylate N-succinyltransferase, gene dapD (HD_0630), UniProt Q7VNC4, EC 2.3.1.117
  (S)-2,3,4,5-tetrahydrodipicolinate + succinyl-CoA + H2O = (S)-2-succinylamino-6-oxoheptanedioate + CoA [RHEA:17325]
  Location: Cytoplasm
  Evidence for the pathway: by sequence model
Step 3 of 3: Succinyl-diaminopimelate desuccinylase, gene dapE (HD_0642), UniProt Q7VNB3, EC 3.5.1.18
  N-succinyl-(2S,6S)-2,6-diaminopimelate + H2O = (2S,6S)-2,6-diaminopimelate + succinate [RHEA:22608]
  Cofactors: Zn(2+), Co(2+)
  Function: Catalyzes the hydrolysis of N-succinyl-L,L-diaminopimelic acid (SDAP), forming succinate and LL-2,6-diaminopimelate (DAP), an intermediate involved in the bacterial biosynthesis of lysine and meso-diaminopimelic acid, an essential component of bacterial cell walls.
  Evidence for the pathway: by sequence model

Sub-pathway: DL-2,6-diaminopimelate from LL-2,6-diaminopimelate
Step 1 of 1: Diaminopimelate epimerase, gene dapF (HD_0026), UniProt Q7VPN0, EC 5.1.1.7
  (2S,6S)-2,6-diaminopimelate = meso-2,6-diaminopimelate [RHEA:15393]
  Location: Cytoplasm
  Function: Catalyzes the stereoinversion of LL-2,6-diaminopimelate (L,L-DAP) to meso-diaminopimelate (meso-DAP), a precursor of L-lysine and an essential component of the bacterial peptidoglycan.
  Evidence for the pathway: by sequence model
